mycophenolyl-CoA (cpd39302) in ModelSEED biochemistry

formula C38H50N7O21P3S, charge -4; SMILES COc1c(C)c2c(c(O)c1C/C=C(\C)CCC(=O)SCCNC(=O)CCNC(=O)[C@H](O)C(C)(C)COP(=O)([O-])OP(=O)([O-])OC[C@H]1O[C@@H](n3cnc4c(N)ncnc43)[C@H](O)[C@@H]1OP(=O)([O-])[O-])C(=O)OC2; InChIKey RZGVYPYOUBIPOV-NMQLJLOUSA-J

ChEBI 167447

Consumed in:
- H2O + mycophenolyl-CoA => CoA + H+ + Mycophenolate (rxn56147)
- Propionyl-CoA + mycophenolyl-CoA <=> CoA + (6E)-8-(4-hydroxy-6-methoxy-7-methyl-3-oxo-1,3-dihydro-2-benzofuran-5-yl)-3-oxo-2,6-dimethyloct-6-enoyl-CoA (rxn56270)